fumaric acid
Salmo salar, Comparative Toxicogenomics Database, MeSH C032005

Effects on cell and tissue processes:
- [Dichlorodiphenyl Dichloroethylene affects tricarboxylic acid cycle] which results in decreased abundance of fumaric acid, in Hepatocytes, Cells, Cultured (PMID 29148584)
